Mitochondrial type II fatty acid synthase in Saccharomyces cerevisiae S288C
Subsystem of OptFlux repository model iIN800, a genome-scale metabolic model of Saccharomyces cerevisiae S288C. It holds 18 reactions and 4 genes.

1. Acyl carrier protein, mitochondrial (ACP1)
   ubiquinone-9_C54H82O4 + NADH_C21H29N7O14P2 → NAD(+)_C21H27N7O14P2 + ubiquinol  (mitochondria)
   Genes: ACP1

2. Malonyl CoA-acyl carrier protein transacylase, mitochondrial (MCT1), EC 2.3.1.39
   acyl-carrier protein_HSR + malonyl-CoA_C24H38N7O19P3S ⇌ malonyl-[acp]_C3H3O3SR + coenzyme A_C21H36N7O16P3S  (mitochondria)
   Genes: MCT1

3. 3-oxoacyl-[acyl-carrier-protein] synthase homolog (CEM1_1), EC 2.3.1.41
   acetyl-[acp]_C2H3OSR + malonyl-[acp]_C3H3O3SR → acyl-carrier protein_HSR + CO2_CO2 + acetoacetyl-[acp]_C4H5O2SR  (mitochondria)
   Genes: CEM1

4. Mitochondrial 3-oxoacyl-[acyl-carrier-protein] reductase (OAR1_1), EC 1.-.-.-
   acetoacetyl-[acp]_C4H5O2SR + NADPH_C21H30N7O17P3 ⇌ (R)-3-hydroxybutanoyl-[acp]_C4H7O2SR + NADP(+)_C21H28N7O17P3  (mitochondria)
   Genes: OAR1

5. Mitochondrial 3-oxoacyl-[acyl-carrier-protein] reductase (OAR1_6), EC 1.-.-.-
   3-oxotetradecanoyl-[acp]_C14H25O2SR + NADPH_C21H30N7O17P3 ⇌ (R)-3-hydroxytetradecanoyl-[acp]_C14H27O2SR + NADP(+)_C21H28N7O17P3  (mitochondria)
   Genes: OAR1

6. Mitochondrial 3-oxoacyl-[acyl-carrier-protein] reductase (OAR1_5), EC 1.-.-.-
   3-oxododecanoyl-[acp]_C12H21O2SR + NADPH_C21H30N7O17P3 ⇌ (R)-3-hydroxydodecanoyl-[acp]_C12H23O2SR + NADP(+)_C21H28N7O17P3  (mitochondria)
   Genes: OAR1

7. Mitochondrial 3-oxoacyl-[acyl-carrier-protein] reductase (OAR1_8), EC 1.-.-.-
   3-oxostearoyl-[acp]_C18H33O2SR + NADPH_C21H30N7O17P3 ⇌ NADP(+)_C21H28N7O17P3 + 3-hydroxyoctadecanoyl-[acp]_C18H35O2SR  (mitochondria)
   Genes: OAR1

8. Mitochondrial 3-oxoacyl-[acyl-carrier-protein] reductase (OAR1_7), EC 1.-.-.-
   3-oxohexadecanoyl-[acp]_C16H29O2SR + NADPH_C21H30N7O17P3 ⇌ (R)-3-hydroxypalmitoyl-[acp]_C16H31O2SR + NADP(+)_C21H28N7O17P3  (mitochondria)
   Genes: OAR1

9. Mitochondrial 3-oxoacyl-[acyl-carrier-protein] reductase (OAR1_2), EC 1.-.-.-
   3-oxohexanoyl-[acp]_C6H9O2SR + NADPH_C21H30N7O17P3 ⇌ (R)-3-hydroxyhexanoyl-[acp]_C6H11O2SR + NADP(+)_C21H28N7O17P3  (mitochondria)
   Genes: OAR1

10. Mitochondrial 3-oxoacyl-[acyl-carrier-protein] reductase (OAR1_4), EC 1.-.-.-
   3-oxodecanoyl-[acp]_C10H17O2SR + NADPH_C21H30N7O17P3 ⇌ (R)-3-hydroxydecanoyl-[acp]_C10H19O2SR + NADP(+)_C21H28N7O17P3  (mitochondria)
   Genes: OAR1

11. Mitochondrial 3-oxoacyl-[acyl-carrier-protein] reductase (OAR1_3), EC 1.-.-.-
   3-oxooctanoyl-[acp]_C8H13O2SR + NADPH_C21H30N7O17P3 ⇌ NADP(+)_C21H28N7O17P3 + (R)-3-hydroxyoctanoyl-[acp]_C8H15O2SR  (mitochondria)
   Genes: OAR1

12. 3-oxoacyl-[acyl-carrier-protein] synthase homolog (CEM1_2), EC 2.3.1.41
   butyryl-[acp]_C4H7OSR + malonyl-[acp]_C3H3O3SR → 3-oxohexanoyl-[acp]_C6H9O2SR + acyl-carrier protein_HSR + CO2_CO2  (mitochondria)
   Genes: CEM1

13. 3-oxoacyl-[acyl-carrier-protein] synthase homolog (CEM1_3), EC 2.3.1.41
   hexanoyl-[acp]_C6H11OSR + malonyl-[acp]_C3H3O3SR → acyl-carrier protein_HSR + CO2_CO2 + 3-oxooctanoyl-[acp]_C8H13O2SR  (mitochondria)
   Genes: CEM1

14. 3-oxoacyl-[acyl-carrier-protein] synthase homolog (CEM1_8), EC 2.3.1.41
   hexadecanoyl-[acp]_C16H31OSR + malonyl-[acp]_C3H3O3SR → acyl-carrier protein_HSR + 3-oxostearoyl-[acp]_C18H33O2SR + CO2_CO2  (mitochondria)
   Genes: CEM1

15. 3-oxoacyl-[acyl-carrier-protein] synthase homolog (CEM1_4), EC 2.3.1.41
   octanoyl-[acp]_C8H15OSR + malonyl-[acp]_C3H3O3SR → acyl-carrier protein_HSR + CO2_CO2 + 3-oxodecanoyl-[acp]_C10H17O2SR  (mitochondria)
   Genes: CEM1

16. 3-oxoacyl-[acyl-carrier-protein] synthase homolog (CEM1_5), EC 2.3.1.41
   decanoyl-[acp]_C10H19OSR + malonyl-[acp]_C3H3O3SR → acyl-carrier protein_HSR + CO2_CO2 + 3-oxododecanoyl-[acp]_C12H21O2SR  (mitochondria)
   Genes: CEM1

17. 3-oxoacyl-[acyl-carrier-protein] synthase homolog (CEM1_6), EC 2.3.1.41
   dodecanoyl-[acp]_C12H23OSR + malonyl-[acp]_C3H3O3SR → acyl-carrier protein_HSR + CO2_CO2 + 3-oxotetradecanoyl-[acp]_C14H25O2SR  (mitochondria)
   Genes: CEM1

18. 3-oxoacyl-[acyl-carrier-protein] synthase homolog (CEM1_7), EC 2.3.1.41
   tetradecanoyl-[acp]_C14H27OSR + malonyl-[acp]_C3H3O3SR → acyl-carrier protein_HSR + 3-oxohexadecanoyl-[acp]_C16H29O2SR + CO2_CO2  (mitochondria)
   Genes: CEM1

Genes: ACP1, MCT1, OAR1, CEM1